pta
Bacillus subtilis 168, DBTBS 4.1

Genes
Genes Synonyms Direction Genome position Function COG ID
pta ywfJ - 3865355..3866326 COG0280C

Operon evidence: Genome analysis
Reference: Shin BS, et al. (1999)

Promoters

Binding factor Regulation Location Absolute position Binding seq.(cis-element) Experimental evidence
CcpA Negative -70:-35 3866398..3866432 TTTTTTATGAAAGCGCTATAATGAAAGTTGGCTGT Presecan-Siedel E, et al. (1999): FT
CcpA Negative -11:+29 3866335..3866374 ATGCTAGTAAAAGAAAGCGTTTTTGTAACTTTTTGAGGAG Presecan-Siedel E, et al. (1999): FT
SigA Promoter -38:+5 3866359..3866401 CTGTTTGAATTTGATTGGAAGAAGAGTATGCTAGTAAAAGAAA Shin BS, et al. (1999): PE

Terminator

Terminator sequence Absolute position Position from stop codon Free energy [kcal/mol] Downstream of
ACAATGGCAGCTCTCGACCGAGGGCTGCCTTTTTTGCGCTTCTG
     >>>>>>>>>>    <<<<<<<<<<
3865315..3865338
17..40
-21.0
pta
